Pathway figure: Novel Small Molecule Approach for the Treatment of Propionic and Methylmalonic Acidemias.
Paper: A Novel Small Molecule Approach for the Treatment of Propionic and Methylmalonic Acidemias. Allison J Armstrong, et al. Mol Genet Metab. ;133(1):71-82. PMC9109253, F1
Automatic matches of the figure's words to Homo sapiens gene names (unchecked): C3, NAGS, CPS1
Automatic matches of the figure's words to Mus musculus gene names (unchecked): C3, Nags, Cps1

Caption: PA and MMA Biochemical Pathways and Biomarkers. PA and MMA are caused by enzymatic deficiency of propionyl-CoA carboxylase (PCC) and methylmalonyl-CoA mutase (MUT). PCC converts propionyl-CoA (P-CoA) to methylmalonyl-CoA (M-CoA) and MUT subsequently converts M-CoA to succinyl-CoA, which feeds into the TCA cycle for energy production. The catabolism of the branched-chain amino acids valine and isoleucine, as well as methionine, threonine, odd-chain fatty acids and the side chain of cholesterol funnel into the TCA cycle through PCC and MUT. Primary metabolites of P-CoA include 2-methylcitric acid (MCA), propionyl-carnitine (C3), 3-hydroxypropionic acid, and propionyl-glycine which are detectable in both PA and MMA, and methylmalonic acid and methylmalonyl-carnitine, which are detectable in MMA patients only. Elevated P-CoA has been shown to inhibit N-acetylglutamate synthase (NAGS), which reduces ureagenesis, thereby causing a secondary hyperammonemia and potential encephalopathy. High concentrations of P-CoA can inhibit PDH, which reduces acetyl-CoA levels and mitochondrial energy production. P-CoA acts as an alternative substrate for citrate synthase (CS), resulting in production of MCA. PA and MMA are multi-systemic diseases affecting renal, gastrointestinal, immune, CNS, hepatic, hematologic, and cardiovascular systems, and are associated with morbidity and mortality in infancy and childhood, and for survivors, debilitating end-organ damage and death. PA and MMA affect sequential steps in the same propionate catabolic pathway, leading to similar acute and chronic disease manifestations, although some later stage disease complications appear to be more specific to either PA or MMA.
